Sterigmatocystin
Homo sapiens, Comparative Toxicogenomics Database, MeSH D013241

Sterigmatocystin results in increased expression of mRNA:
- CCNB1, CDC25C, CDK1, MLH1, MSH2, XPC (PMID 23296099)
- BAX, CASP3 (PMID 32553934)

Sterigmatocystin results in increased expression of protein modified form:
- ATM, CHEK1, CHEK2, H2AX (PMID 26914363)
- CDC25C, CDK1 (PMID 23296099)

Sterigmatocystin results in increased expression of protein:
- CCNB1, CDC25C, CDK1, MLH1, MSH2 (PMID 23296099)

Sterigmatocystin results in increased phosphorylation of protein:
- ATR (PMID 26914363)

Sterigmatocystin results in decreased expression of mRNA:
- BCL2 (PMID 32553934)

Interactions in context:
- 2-morpholin-4-yl-6-thianthren-1-yl-pyran-4-one inhibits the reaction [Sterigmatocystin results in increased expression of ATM protein modified form] (PMID 26914363)
- ATR protein promotes the reaction [Sterigmatocystin results in increased phosphorylation of CHEK1 protein] (PMID 26914363)
- MLH1 protein affects the reaction [Sterigmatocystin results in increased expression of CCNB1 protein] (PMID 23296099)
- Sterigmatocystin results in decreased expression of [CCNB1 protein binds to CDK1 protein] (PMID 23296099)
- MLH1 protein affects the reaction [Sterigmatocystin results in increased expression of CDC25C protein] (PMID 23296099)
- MLH1 protein affects the reaction [Sterigmatocystin results in increased expression of CDC25C protein modified form] (PMID 23296099)
- MLH1 protein affects the reaction [Sterigmatocystin results in increased expression of CDK1 protein] (PMID 23296099)
- MLH1 protein affects the reaction [Sterigmatocystin results in increased expression of CDK1 protein modified form] (PMID 23296099)
- Sterigmatocystin results in increased expression of and results in increased phosphorylation of CHEK1 protein (PMID 26914363)
- 2-morpholin-4-yl-6-thianthren-1-yl-pyran-4-one inhibits the reaction [Sterigmatocystin results in increased expression of CHEK2 protein modified form] (PMID 26914363)
- CYP1A1 protein results in increased glutathionylation of and results in increased hydroxylation of Sterigmatocystin (PMID 20929267)
- [CYP1A1 protein results in increased glutathionylation of and results in increased hydroxylation of Sterigmatocystin] which results in increased chemical synthesis of Sterigmatocystin metabolite (PMID 20929267)
- CYP1A2 protein results in increased glutathionylation of and results in increased hydroxylation of Sterigmatocystin (PMID 20929267)
- [CYP1A2 protein results in increased glutathionylation of and results in increased hydroxylation of Sterigmatocystin] which results in increased chemical synthesis of Sterigmatocystin metabolite (PMID 20929267)
- CYP3A4 protein affects the metabolism of Sterigmatocystin (PMID 2271712, 2655891)
- [CYP3A4 protein results in increased glutathionylation of and results in increased hydroxylation of Sterigmatocystin] which results in increased chemical synthesis of Sterigmatocystin metabolite (PMID 20929267)
- CYP3A4 protein results in increased glutathionylation of Sterigmatocystin (PMID 20929267)
- MLH1 protein affects the susceptibility to Sterigmatocystin (PMID 23296099)

Effects on cell and tissue processes:
- Sterigmatocystin results in increased apoptotic process, in Neurons, Cell Line, Tumor (PMID 32553934)
- Sterigmatocystin affects ATP metabolic process, in Neurons, Cell Line, Tumor, Intracellular Space (PMID 32553934)
- [Sterigmatocystin affects ATP metabolic process] which results in decreased abundance of Adenosine Triphosphate, in Neurons, Cell Line, Tumor, Intracellular Space (PMID 32553934)
- [Galactose results in increased susceptibility to Sterigmatocystin] promotes the reaction [Sterigmatocystin results in decreased cellular metabolic process], in Neurons, Cell Line, Tumor (PMID 32553934)
- Rotenone promotes the reaction [[Galactose results in increased susceptibility to Sterigmatocystin] promotes the reaction [Sterigmatocystin results in decreased cellular metabolic process]], in Neurons, Cell Line, Tumor (PMID 32553934)
- Sterigmatocystin results in decreased cellular metabolic process, in Neurons, Cell Line, Tumor (PMID 32553934)
- CHEK1 protein promotes the reaction [Sterigmatocystin results in increased mitotic G2 DNA damage checkpoint signaling], in Stomach, Epithelial Cells, Cell Line (PMID 26914363)
- Sterigmatocystin results in increased mitotic G2 DNA damage checkpoint signaling, in Stomach, Epithelial Cells, Cell Line (PMID 26914363)
- [Sterigmatocystin results in increased mitotic G2 DNA damage checkpoint signaling] which results in decreased phosphorylation of CHEK1 protein, in Stomach, Epithelial Cells, Cell Line (PMID 26914363)
- [[Sterigmatocystin results in increased mitotic G2 DNA damage checkpoint signaling] which results in decreased phosphorylation of CHEK1 protein] which results in decreased mitotic G2 DNA damage checkpoint signaling, in Stomach, Epithelial Cells, Cell Line (PMID 26914363)
- Sterigmatocystin results in increased positive regulation of apoptotic process, in Stomach, Epithelial Cells, Cell Line (PMID 26914363)
- [Sterigmatocystin affects reactive oxygen species metabolic process] which results in increased abundance of Reactive Oxygen Species, in Neurons, Cell Line, Tumor, Mitochondria (PMID 32553934)
- Sterigmatocystin affects superoxide anion generation, in Neurons, Cell Line, Tumor, Mitochondria (PMID 32553934)
- [Sterigmatocystin affects superoxide anion generation] which results in increased abundance of Superoxides, in Neurons, Cell Line, Tumor, Mitochondria (PMID 32553934)
